A KEGG ortholog group

Pathways:
Cell cycle - yeast (map04111)

Functional classification:
Enzymes > 2. Transferases > 2.7  Transferring phosphorus-containing groups > 2.7.11  Protein-serine/threonine kinases > 2.7.11.-

The ortholog described above: cell cycle protein kinase DBF20
KEGG ortholog K06686
Symbol: DBF20
EC: 2.7.11.-

Genes in model organisms:
Saccharomyces cerevisiae (budding yeast): DBF20
